transcriptional regulator MexT (mexT, PA2492)

Organism: Pseudomonas aeruginosa PAO1
Location: Cytoplasmic
General function: regulation of transcription, DNA-templated, negative regulation of protein secretion, negative regulation of proteolysis, negative regulation of secondary metabolite biosynthetic process, positive regulation of transcription, DNA-templated
Specific function: sequence-specific DNA binding transcription factor activity, transcription regulatory region DNA binding

Gene Ontology
Function: sequence-specific DNA binding transcription factor activity; transcription regulatory region DNA binding
Process: regulation of transcription, DNA-templated; negative regulation of protein secretion; negative regulation of proteolysis; negative regulation of secondary metabolite biosynthetic process; positive regulation of transcription, DNA-templated